Regulated entity: ARHGAP26
Type: protein
Organism: Homo sapiens
Identifier: Q9UNA1
Protein name: Rho GTPase-activating protein 26

Curated causal relations that act on it:
ERK1/2 (protein family: MAPK3, MAPK1) acts, with unknown effect, on ARHGAP26 by phosphorylation.
  Evidence (PMID 9525907; in vitro; inferred from 70% family members): In vitro, purified mitogen-activated protein (MAP) kinase catalyzed the phosphorylation of Graf on serine 510, suggesting that Graf phosphorylation may be mediated through MAP kinase signaling.

Gbeta (protein family: GNB5, GNB3, GNB1, GNB2, GNB4) acts, with unknown effect, on ARHGAP26 by phosphorylation.
  Evidence (PMID 9525907; in vitro; inferred from 70% family members): In vitro, purified mitogen-activated protein (MAP) kinase catalyzed the phosphorylation of Graf on serine 510, suggesting that Graf phosphorylation may be mediated through MAP kinase signaling.

MAPK1 (Mitogen-activated protein kinase 1) acts, with unknown effect, on ARHGAP26 by phosphorylation at Ser685 (PMFSAPSsPMPTSST).
  Evidence (PMID 9525907; in vitro): In vitro, purified mitogen-activated protein (MAP) kinase catalyzed the phosphorylation of Graf on serine 510, suggesting that Graf phosphorylation may be mediated through MAP kinase signaling.

MAPK3 (Mitogen-activated protein kinase 3) acts, with unknown effect, on ARHGAP26 by phosphorylation at Ser685 (PMFSAPSsPMPTSST).
  Evidence (PMID 9525907; in vitro): In vitro, purified mitogen-activated protein (MAP) kinase catalyzed the phosphorylation of Graf on serine 510, suggesting that Graf phosphorylation may be mediated through MAP kinase signaling.